MNXR180416: (16:4) Desaturase

Reaction: NADH (MNXM10) + hexadecatrienoate (MNXM56349) + O2 (MNXM735438) = Hexadecatetraenoic Acid (MNXM526244) + NAD(+) (MNXM8) + 2 H2O (WATER)
Not balanced or not checked.
Compounds:
- NADH (MNXM10; chebi:57945), C21H27N7O14P2, charge -2, SMILES NC(=O)C1=CN([C@@H]2O[C@H](COP(=O)([O-])OP(=O)([O-])OC[C@H]3O[C@@H](N4C=NC5=C4N=CN=C5N)[C@H](O)[C@@H]3O)[C@@H](O)[C@H]2O)C=CC1
- hexadecatrienoate (MNXM56349; chebi:90582), CO2*, charge -1, SMILES [*]C(=O)[O-]
- O2 (MNXM735438; chebi:15379), O2, charge 0, SMILES O=O
- Hexadecatetraenoic Acid (MNXM526244; seedM:cpd29960)
- NAD(+) (MNXM8; chebi:57540), C21H26N7O14P2, charge -1, SMILES NC(=O)C1=CC=C[N+]([C@@H]2O[C@H](COP(=O)([O-])OP(=O)([O-])OC[C@H]3O[C@@H](N4C=NC5=C4N=CN=C5N)[C@H](O)[C@@H]3O)[C@@H](O)[C@H]2O)=C1
- H2O (WATER; mnx:WATER), H2O, charge 0, SMILES [H]O[H]
EC numbers: 1.14.99.-

The same reaction in each source database:
- ModelSEED rxn33904 ((16:4) Desaturase; JM_Cre_188): NADH + O2 + 3 H+ + Hexadecatrienoic Acid = 2 H2O + NAD + Hexadecatetraenoic Acid
